Organism: Saccharomyces cerevisiae
Source: iPTMnet
Note: the organism is that of the substrates

Substrates (phosphorylation sites) (1):
- NUP2 (nucleoporin NUP2): S205 (PhosphoGRID); PMID 17287358, 17330950, 17563356, 18407956, 19684113, 19779198, 19795423, 19823750, 20702584, 21177495

Enzyme: ALK2
